sulfoxaflor
Rhopalosiphum padi, Comparative Toxicogenomics Database, MeSH C560328

Sulfoxaflor results in increased expression of mRNA:
- GSTS1, GSTS2 (PMID 30371799)

Effects on cell and tissue processes:
- [sulfoxaflor results in increased positive regulation of transferase activity] which results in increased glutathione transferase activity, in Tissues (PMID 30371799)
- sulfoxaflor results in increased positive regulation of transferase activity, in Tissues (PMID 30371799)
